# Xylometazoline Drug Metabolism Action Pathway (SMP0144068, PW145736)

Organism: Homo sapiens
Category: Metabolite Pathway / Drug Action

## Compounds and other labels in the diagram
Xylometazoline